# glutamine---fructose-6-phosphate transaminase (isomerizing)
EC 2.6.1.16
Class: Transferases > Transferring nitrogenous groups > Transaminases
Systematic name: L-glutamine:D-fructose-6-phosphate isomerase (deaminating)
Also called: hexosephosphate aminotransferase; glucosamine-6-phosphate isomerase (glutamine-forming); glutamine-fructose-6-phosphate transaminase (isomerizing); D-fructose-6-phosphate amidotransferase; glucosaminephosphate isomerase; glucosamine 6-phosphate synthase; GlcN6P synthase

## Reaction
L-glutamine + D-fructose 6-phosphate = L-glutamate + D-glucosamine 6-phosphate

## Reactions in KEGG
L-Glutamine + D-Fructose 6-phosphate <=> L-Glutamate + D-Glucosamine 6-phosphate (R00768)

## Substrates
L-glutamine; D-fructose 6-phosphate

## Products
L-glutamate; D-glucosamine 6-phosphate

## Pathways
Alanine, aspartate and glutamate metabolism (map00250)
Amino sugar and nucleotide sugar metabolism (map00520)
Metabolic pathways (map01100)

## Comment
Although the overall reaction is that of a transferase, the mechanism involves the formation of ketimine between fructose 6-phosphate and a 6-amino group from a lysine residue at the active site, which is subsequently displaced by ammonia (transamidination).

## Orthologs
glutamine---fructose-6-phosphate transaminase (isomerizing) (glmS, GFPT, K00820): human GFPT1, GFPT2; budding yeast GFA1, YMR084W; Arabidopsis GFAT; E. coli glmS

## History
EC 2.6.1.16 created 1961, deleted 1972, reinstated 1984, modified 2000 (EC 5.3.1.19 created 1972, incorporated 1984)

## References
GHOSH S et al. Glucosamine metabolism. V. Enzymatic synthesis of glucosamine 6-phosphate. J Biol Chem 235:1265-73 (1960) PMID:13827775
GRYDER RM and POGELL BM. Further studies on glucosamine 6-phosphate synthesis by rat liver enzymes. J Biol Chem 235:558-62 (1960) PMID:13829889
LELOIR LF and CARDINI CE. The biosynthesis of glucosamine. Biochim Biophys Acta 12:15-22 (1953) PMID:13115409
Teplyakov A et al. The mechanism of sugar phosphate isomerization by glucosamine 6-phosphate synthase. Protein Sci 8:596-602 (1999) PMID:10091662
